Organism: Homo sapiens
Source: CollecTRI2
Regulator class: transcription cofactor
Content: signed links from curated resources and from text mining of abstracts (ExTRI2); counts in brackets are statements of an increase or a decrease

Activated targets (1):
- HDGF (heparin binding growth factor): ExTRI2 (3 up, 0 down); PMID 16987236

Repressed targets (1):
- IFNB1 (interferon beta 1): ExTRI2; PMID 29807326

Targets with no sign in the literature, given a positive sign by the database's default rules (1):
- TXNL4A (thioredoxin like 4A): ExTRI2; PMID 23649393

Regulator: PQBP1 (polyglutamine binding protein 1)
